Fanconi anemia pathway

Organism: Homo sapiens
Source: NCI-Nature Pathway Interaction Database fanconi_pathway

Outcomes:
- DNA repair: positive regulators: FANCD2/FANCI/FAN1
- regulation of double-strand break repair via homologous recombination: positive regulators: FANCG/BRCA2/FANCD2/XRCC3
- regulation of double-strand break repair via homologous recombination: positive regulators: FANCD2/FANCI/BRCA2/PALB2
- regulation of double-strand break repair via homologous recombination: positive regulators: FANCD2/FANCI/FAN1
- Sister Chromatid Exchange Process: inhibited by: FA core complex/FANCM/FAAP24/MHF1/MHF2/BLM/TOP3A/BLAP75
- Sister Chromatid Exchange Process: inhibited by: FANCJ/BLM/TOP3A/BLAP75
- G1/S transition checkpoint: positive regulators: FANCD2 {O-phospho-L-serine at 222}
- proteasomal ubiquitin-dependent protein catabolic process: positive regulators: beta TrCP1-2

Steps (the source gives no order; links and order are inferred where one step's product is used by another):

Reaction 1: Transport
FANCM/FAAP24/MHF1/MHF2 -> FANCM/FAAP24/MHF1/MHF2 [chromatin]
Positive regulators: the process DNA Interstrand Crosslinking
Where:
  FANCM/FAAP24/MHF1/MHF2 = complex of MHF2 (BHLHE40), FAAP24, FANCM, MHF1 (CENPS)
References, PMID: 20347428, 18843105, 20347429, 18206976, 18174376, 16116422, 17289582
Leads to: step 4, step 2, step 5

Reaction 2: Complex assembly
FANCM/FAAP24/MHF1/MHF2 [chromatin] -> FANCM {phosphorylated residue} + FAAP24 + MHF1/MHF2
Positive regulators: the process mitosis
Where:
  MHF1/MHF2 = complex of MHF2 (BHLHE40), MHF1 (CENPS)
References, PMID: 18174376, 19270156

Reaction 3
FA core complex {form 2} -> FA core complex {form 1} [nucleus]
Catalysed by: RPA/ATR/ATRIP/RAD17/RFC2-5/9-1-1/TopBP1 {active} [nucleus]
Positive regulators: the process DNA damage
Where:
  FA core complex {form 2} = complex of FANCE, FANCC, FANCB, FANCF, FAAP100, UBE2T, FANCL, FANCG, FANCA, HES1
  FA core complex {form 1} = complex of FANCA {O-phospho-L-serine at 1449}, UBE2T, FANCE, FANCL, FANCC, FANCB, FANCG, FANCF, HES1, FAAP100
  RPA/ATR/ATRIP/RAD17/RFC2-5/9-1-1/TopBP1 {active} = complex of RAD17 {O-phospho-L-serine at 646, O-phospho-L-serine at 656}, ATRIP {O-phospho-L-serine at 224}, TopBP1, RFC3, RFC5, Rad9 (RAD9A) {O-phospho-L-serine at 387}, Hus1, Rad1, RPA3 (RPA1), RPA1, RFC2, RPA2 {O-phospho-L-threonine at 21, O-phospho-L-serine at 33}, ATR {active}, RFC4
References, PMID: 9742112, 19109555, 12093742, 12973351, 9789045, 12649160, 16916645, 17396147, 11063725, 11157805, 15502827, 16474167, 19111657, 11050007, 10373536, 18550849, 9398857
Leads to: step 4

Reaction 4: Transport
FA core complex {form 1} [nucleus] -> FA core complex {form 1} [chromatin]
Catalysed by: FANCM/FAAP24/MHF1/MHF2 [chromatin]
References, PMID: 20347428, 20347429, 18174376, 16116422, 17289582
Leads to: step 8, step 6, step 5

Reaction 5: Complex assembly
FA core complex {form 1} [chromatin] + FANCM/FAAP24/MHF1/MHF2 [chromatin] + BLM/TOP3A/BLAP75 -> FA core complex/FANCM/FAAP24/MHF1/MHF2/BLM/TOP3A/BLAP75 [chromatin]
Where:
  BLM/TOP3A/BLAP75 = complex of BLM, TOP3A, BLAP75 (RMI1)
  FA core complex/FANCM/FAAP24/MHF1/MHF2/BLM/TOP3A/BLAP75 = complex of MHF2 (BHLHE40), FAAP24, FANCE, BLM, FANCM, FANCC, FANCB, FANCF, FAAP100, FANCA {O-phospho-L-serine at 1449}, MHF1 (CENPS), UBE2T, FANCL, TOP3A, FANCG, BLAP75 (RMI1), HES1
References, PMID: 20064461, 12724401
Leads to: Sister Chromatid Exchange Process

Reaction 6: Complex assembly
FA core complex {form 1} [chromatin] -> FANCE {O-phospho-L-threonine at 346, O-phospho-L-serine at 374} + FANCA/FANCB/FANCC/FANCF/FANCG/FANCL/UBE2T/HES1/FAAP100 [chromatin]
Catalysed by: CHK1 (CHEK1) {active, O-phospho-L-serine at 317, O-phospho-L-serine at 345} [nucleus]
Where:
  FANCA/FANCB/FANCC/FANCF/FANCG/FANCL/UBE2T/HES1/FAAP100 = complex of FANCC, FANCB, FANCF, FAAP100, FANCA {O-phospho-L-serine at 1449}, UBE2T, FANCL, FANCG, HES1
References, PMID: 17296736

Reaction 7
FANCD2/FANCI {form 1} -> FANCD2/FANCI {form 2} [nucleus]
Catalysed by: RPA/ATR/ATRIP/RAD17/RFC2-5/9-1-1/TopBP1 {active} [nucleus]
Positive regulators: the process DNA damage
Where:
  FANCD2/FANCI {form 1} = complex of FANCD2, FANCI
  FANCD2/FANCI {form 2} = complex of FANCD2 {O-phospho-L-threonine at 691, O-phospho-L-serine at 717}, FANCI {phosphorylated residue}
References, PMID: 17412408, 16943440, 15314022, 11239453, 18931676, 14988723
Leads to: step 8

Reaction 8
FANCD2/FANCI {form 2} [nucleus] -> FANCD2/FANCI {form 3} [chromatin]
Catalysed by: FA core complex {form 1} [chromatin]
Where:
  FANCD2/FANCI {form 3} = complex of FANCD2 {ubiquitinylated lysine at 561, O-phospho-L-threonine at 691, O-phospho-L-serine at 717}, FANCI {phosphorylated residue, ubiquitinylated lysine at 523}
References, PMID: 17412408, 17396147, 11239453, 19109555, 15454491, 18174376, 16474167, 16116422, 15502827, 17460694, 12093742, 19589784, 19111657, 12973351, 18931676, 16916645, 17289582
Leads to: step 12, step 10, step 9, step 11

Reaction 9
FANCD2/FANCI {form 3} [chromatin] -> FANCD2/FANCI {form 2} [nucleus]
Catalysed by: UAF1/USP1 [chromatin]
Where:
  UAF1/USP1 = complex of USP1, UAF1 (WDR48)
References, PMID: 18082604, 15694335
Leads to: step 8

Reaction 10: Complex assembly
PALB2 + BRCA2 + FANCD2/FANCI {form 3} [chromatin] -> FANCD2/FANCI/BRCA2/PALB2 [chromatin]
Where:
  FANCD2/FANCI/BRCA2/PALB2 = complex of FANCD2 {ubiquitinylated lysine at 561, O-phospho-L-threonine at 691, O-phospho-L-serine at 717}, BRCA2, FANCI {phosphorylated residue, ubiquitinylated lysine at 523}, PALB2
References, PMID: 16793542, 15199141, 17200672, 15115758
Leads to: regulation of double-strand break repair via homologous recombination

Reaction 11: Complex assembly
FAN1 + FANCD2/FANCI {form 3} [chromatin] -> FANCD2/FANCI/FAN1 [chromatin]
Where:
  FANCD2/FANCI/FAN1 = complex of FAN1, FANCD2 {ubiquitinylated lysine at 561, O-phospho-L-threonine at 691, O-phospho-L-serine at 717}, FANCI {phosphorylated residue, ubiquitinylated lysine at 523}
References, PMID: 20603015, 20603073, 20603016
Leads to: regulation of double-strand break repair via homologous recombination, DNA repair

Reaction 12: Complex assembly
H2AX + FANCD2/FANCI {form 3} [chromatin] -> FANCD2/FANCI/H2AX [chromatin]
Catalysed by: BRCA1
Where:
  FANCD2/FANCI/H2AX = complex of FANCD2 {ubiquitinylated lysine at 561, O-phospho-L-threonine at 691, O-phospho-L-serine at 717}, FANCI {phosphorylated residue, ubiquitinylated lysine at 523}, H2AX
References, PMID: 17304220

Reaction 13
FANCG -> FANCG {O-phospho-L-serine at 7}
Catalysed by: RPA/ATR/ATRIP/RAD17/RFC2-5/9-1-1/TopBP1 {active} [nucleus]
References, PMID: 18212739
Leads to: step 14

Reaction 14: Complex assembly
FANCD2 + BRCA2 + FANCG {O-phospho-L-serine at 7} + XRCC3 -> FANCG/BRCA2/FANCD2/XRCC3
Where:
  FANCG/BRCA2/FANCD2/XRCC3 = complex of FANCD2, BRCA2, FANCG {O-phospho-L-serine at 7}, XRCC3
References, PMID: 18212739, 16621732, 12915460, 15115758
Leads to: regulation of double-strand break repair via homologous recombination

Reaction 15
FANCD2 -> FANCD2 {O-phospho-L-serine at 222}
Catalysed by: MRN complex/ATM {active} [site of double-strand break]
Where:
  MRN complex/ATM {active} = complex of 2 Mre11, 2 Rad50, ATM {O-phospho-L-serine at 367, O-phospho-L-serine at 1893, O-phospho-L-serine at 1981, N-acetylated L-lysine at 3016}, Nbs1 (NBN) {O-phospho-L-serine at 278, O-phospho-L-serine at 343}
References, PMID: 12447395, 12086603
Leads to: G1/S transition checkpoint

Reaction 16: Complex assembly
FANCJ (BRIP1) + BLM/TOP3A/BLAP75 -> FANCJ/BLM/TOP3A/BLAP75 [chromatin]
Positive regulators: the process DNA Interstrand Crosslinking
Where:
  FANCJ/BLM/TOP3A/BLAP75 = complex of FANCJ (BRIP1), BLM, TOP3A, BLAP75 (RMI1)
References, PMID: 21240188
Leads to: Sister Chromatid Exchange Process

Participating genes (48): ATM, ATR, ATRIP, BHLHE40, BLM, BRCA1, BRCA2, BRIP1, BTRC, CENPS, CHEK1, FAAP100, FAAP24, FAN1, FANCA, FANCB, FANCC, FANCD2, FANCE, FANCF, FANCG, FANCI, FANCL, FANCM, FBXW11, H2AX, HES1, HUS1, MRE11, NBN, PALB2, RAD1, RAD17, RAD50, RAD9A, RFC2, RFC3, RFC4, RFC5, RMI1, RPA1, RPA2, TOP3A, TOPBP1, UBE2T, USP1, WDR48, XRCC3